Ribosome Quality Control (RQC) complex extracts and degrades nascent peptide

Organism: Homo sapiens
Source: Reactome R-HSA-9954709

Part of: Ribosome-associated quality control

After the 80S ribosome is split into a 40S subunit and a 60S subunit that contains the peptidyl-tRNA at the P site, NEMF (the human homolog of yeast RQC2) binds the exposed peptidyl-tRNA of the isolated 60S ribosomal subunit produced by either the RQT complex or ABCE1 and transfers alanine residues from aminoacyl tRNAs to the C-terminus of the nascent peptide, a process termed Carboxy-terminal Alanine and Threonine tailing (CAT-tailing) after the alanine and threonine tails observed in yeast (Udagawa et al. 2021, Thrun et al. 2021, inferred from the yeast homolog RQC2 in Shen et al. 2015, Kostova et al. 2017, Osuna et al. 2017). Structures of CAT-tailing intermediates in yeast indicate that RQC2 positions an aminoacyl-tRNA in the A site of the 60S subunit and eIF5A enables peptidyl transfer (Shen et al. 2015, Tesina et al. 2023).
The alanine C-terminal tails are believed to push the nascent peptide through the exit tunnel of the 60S ribosomal subunit to expose lysine residues for K48 ubiquitination by Listerin (LTN1), however alanine tails can cause aggregation of nascent peptides (Udagawa et al. 2021, and inferred from yeast homologs in Yonashiro et al. 2016). The alanine tails can also act as degrons by binding the CRL2-KHDC10 ubiquitin E3 ligase complex (Thrun et al. 2021, Patil et al. 2023) or the RCHY1 (PIRH2) ubiquitin E3 ligase (Thrun et al. 2021, Patil et al. 2023, Wang et al. 2023) CRL2-KHDC10 and RCHY1 ubiquitinate the nascent peptide using K48 polyubiquitin linkages, targeting the nascent peptide for destruction by the 26S proteasome.
Listerin (LTN1, also called RKR1 in yeast), a ubiquitin E3 ligase, is also capable of K48 ubiquitinating the nascent peptide after NEMF recruits LTN1 to the 60S ribosomal subunit (Shao et al. 2015). The N-terminal region of LTN1 contacts the 60S ribosomal subunit and NEMF while the C-terminal region of LTN1 binds the 60S ribosomal subunit near the exit tunnel (Shao et al. 2015, inferred from yeast homologs in Lyumkis et al. 2014). TCF25 (the homolog of RQC1 in yeast) interacts with LTN1 (inferred from yeast homologs in Defenouillère et al. 2013).
LTN1 ubiquitinates exposed lysine residues on the nascent peptide after the residues have emerged from the exit tunnel of the 60S ribosomal subunit (Osuna et al. 2017, Kuroha et al. 2018, Abaeva et al. 2025, inferred from yeast homologs in Bengtson and Joazeiro 2010, Shao et al. 2013, Shao and Hegde 2014, reviewed in Mishra et al. 2021). TCF25, the human homolog of RQC1 in yeast, interacts with the RING domain of LTN1 to orient the ubiquitin substrate molecules to produce lysine-48 (K48) linkages in the polyubiquitin product (Kuroha et al. 2018, Abaeva et al. 2025).
A hexamer of VCP subunits plus a heterodimer of UFDL1 (UFD1) and NPLOC4 bind polyubiquitin that contains lysine-48 linkages (K48polyUb) and is conjugated to the nascent peptide emerging from the exit tunnel of the 60S ribosomal subunit (Tsuchiya et al. 2017, Sato et al. 2019, Williams et al. 2023, and inferred from CDC48, the yeast orthologue of VCP, in Brandman et al. 2012, Defenouillère et al. 2013, Verma et al. 2013). In yeast, the Npl4:Ufd1 heterodimer (homolog of NPLOC4:UFD1L) acts as an adapter that binds K48-linked polyubiquitin and inserts it into the pore of the VCP hexamer (inferred from rat p97 and Ufd1:Npl4 in Meyer et al. 2000, reviewed in Meyer and van den Boom 2023).
ANKZF1, which interacts with VCP, cleaves the C-terminal 3 nucleotides, CCA, of the tRNA in the peptidyl-tRNA bound to the 60S ribosomal subunit, yielding a free tRNA and the nascent peptide covalently bound to the CCA sequence (Verma et al. 2018, Yip et al. 2019, and inferred from the yeast homolog, VMS1, in Verma et al. 2018, Yip et al. 2019). In yeast, Arb1 (mammalian ABCF2) occupies the E-site of the collided ribosome, extending a domain towards the peptidyl-tRNA that may help position it for release by Vms1/ANKZF1 (Su et al. 2019).
The VCP hexamer then extracts the ubiquitinated nascent peptide from the 60S ribosomal subunit. Six subunits of VCP surround the substrate protein, which is located in the central pore of the hexamer. Hydrolysis of ATP by a subunit causes it to disengage from the hexamer. Release of ADP and binding of ATP causes the subunit to rebind the hexamer more proximally to the 60S ribosomal subunit (reviewed in Meyer and van den Boom 2023). The result is a ratcheting effect that withdraws the nascent peptide from the 60S subunit. The extracted nascent peptide remains bound to the ribosome-associated quality control complex (RQC complex, LTN1:NEMF:TCF25:VCP hexamer) which dissociates from the 60S ribosomal subunit and escorts the nascent peptide to the proteasome (inferred from yeast homologs in Defenouillère et al. 2017). The region of the nascent peptide that is unfolded by the VCP hexamer is able to enter the proteasome, resulting in degradation of the nascent peptide (inferred from the yeast homolog CDC48 in Olszewski et al. 2019). After removal of the ubiquitinated nascent peptide and tRNA, and mRNA, the 60S subunit is able to be re-used in translation.
PMID: 26943317, 36825201, 25349383, 25578875, 31011209, 28751611, 32011234, 23358411, 25132172, 37676773, 25554787, 28525741, 30244831, 23479637, 33406423, 31836717, 40169231, 23178123, 37120596, 28718767, 31189955, 20835226, 36736315, 33909987, 30675527, 31981475, 34590243, 36804914, 28298488

Steps, following the curated links (steps without a link are placed after those that make their inputs):

(1) LTN1 and TCF25 bind NEMF:60S ribosomal subunit:peptidyl-tRNA with nascent peptide-Ala
The N-terminal region of Listerin (LTN1), a ubiquitin E3 ligase, contacts NEMF bound to the peptidyl-tRNA and the 60S ribosomal subunit. The C-terminal region of LTN1 binds the 60S ribosomal subunit near the exit tunnel (Shao et al. 2015, inferred from yeast homologs in Lyumkis et al. 2014). NEMF is required for LTN1 binding to the 60S ribosome (Shao et al. 2015). TCF25 (the human homolog of RQC1 in yeast) interacts with LTN1 (inferred from yeast homologs in Defenouillère et al. 2013). After binding the 60S ribosomal subunit, LTN1 then conjugates ubiquitin to lysine residues of the nascent peptide that protrudes from the exit tunnel (reviewed in Mishra et al. 2021)
Inputs: LTN1 + TCF25 + NEMF:60S ribosomal subunit:peptidyl-tRNA with nascent peptide-Ala
Outputs: LTN1:TCF25:NEMF:60S ribosomal subunit:peptidyl-tRNA with nascent peptide-Ala
Takes place in: cytosol
Where:
  NEMF:60S ribosomal subunit:peptidyl-tRNA with nascent peptide-Ala = complex of 60S ribosomal complex, peptidyl-tRNA with nascent peptide-Alanine, NEMF
  60S ribosomal complex = complex of RPL29, RPL10A, RPL38, RPL27, RPL23, 5S rRNA (V00589), RPL37, RPL8, RPL34, RPL7, 28S rRNA (M11167), 5.8S rRNA (J01866), RPL3,RPL3L, RPL12, RPL18A, RPL17, RPL14, RPL19, RPL31, RPL24, RPL10,RPL10L, RPL35A, RPL11, RPL9, RPL21, RPL7A, RPL36, RPL6, RPL27A(2-148), RPL32, RPLP1, RPL26,RPL26L1, RPL13A, RPL36A,RPL36AL, RPL23A, RPL5, RPL28, RPL40 (UBA52), RPL18, RPL35, RPL15, RPL37A, RPL4, RPL22,RPL22L1, RPL13, RPL30, RPL41, RPLP0, RPLP2, RPL39,RPL39L
  RPL3,RPL3L = any of RPL3, RPL3L
  RPL10,RPL10L = any of RPL10, RPL10L
  RPL26,RPL26L1 = any of RPL26, RPL26L1
  RPL36A,RPL36AL = any of RPL36A, RPL36AL
  RPL22,RPL22L1 = any of RPL22, RPL22L1
  RPL39,RPL39L = any of RPL39, RPL39L
  LTN1:TCF25:NEMF:60S ribosomal subunit:peptidyl-tRNA with nascent peptide-Ala = complex of 60S ribosomal complex, peptidyl-tRNA with nascent peptide-Alanine, LTN1, NEMF, TCF25
PMID: 40169231, 25349383, 25578875, 23479637, 34590243
Follows, from another pathway: RQT complex:K63polyUb-80S ribosome dissociates yielding K63polyUb-40S subunit and 60S subunit:peptidyl-tRNA with nascent peptide (in ZNF598 and the Ribosome-associated Quality Trigger (RQT) complex dissociate a ribosome stalled on a no-go mRNA)
Followed by: step 2, step 8

(2) LTN1 K48 polyubiquitinates the nascent peptide in NEMF:60S ribosomal subunit:peptidyl-tRNA with nascent peptide
LTN1 ubiquitinates exposed lysine residues on the nascent peptide after the residues emerge from the exit tunnel of the 60S ribosomal subunit (Shao et al. 2013, Shao and Hegde 2014, Osuna et al. 2017, Kuroha et al. 2018, Abaeva et al. 2025, inferred from yeast homologs in Bengtson and Joazeiro 2010). LTN1 is able to use UBE2D1 as the E2 ubiquitin donor in vitro (Abaeva et al. 2025). TCF25, the human homolog of RQC1 in yeast, interacts with the RING domain of LTN1 to orient the ubiquitin substrate molecules to produce K48 linkages in the polyubiquitin product (Kuroha et al. 2018, Abaeva et al. 2025).
Inputs: LTN1:TCF25:NEMF:60S ribosomal subunit:peptidyl-tRNA with nascent peptide-Ala + 3 Ub:UBE2D1
Outputs: LTN1:TCF25:NEMF:60S ribosomal subunit:peptidyl-tRNA with K48polyUb-nascent peptide-Ala + 3 UBE2D1
Takes place in: cytosol
Catalyst: LTN1:TCF25:NEMF:60S ribosomal subunit:peptidyl-tRNA with nascent peptide-Ala, ubiquitin protein ligase activity (active unit: LTN1) (EC 2.3.2.-)
Where:
  Ub:UBE2D1 = complex of Ub-C85-UBE2D1, ubiquitin
  Ub-C85-UBE2D1: with S-(glycyl)-L-cysteine (Cys-Gly) at 85
  ubiquitin = any of RPS27A(1-76), UBA52(1-76), UBB(1-76), UBB(77-152), UBB(153-228), UBC(1-76), UBC(77-152), UBC(153-228), UBC(229-304), UBC(305-380), UBC(381-456), UBC(457-532), UBC(533-608), UBC(609-684)
  LTN1:TCF25:NEMF:60S ribosomal subunit:peptidyl-tRNA with K48polyUb-nascent peptide-Ala = complex of 60S ribosomal complex, peptidyl-tRNA with K48polyUb-nascent peptide-Alanine, LTN1, NEMF, TCF25
  peptidyl-tRNA with K48polyUb-nascent peptide-Alanine = complex of peptidyl-tRNA with nascent peptide-Alanine, K48-polyubiquitin
PMID: 20835226, 40169231, 23685075, 30244831, 28718767, 25132172
Followed by: step 3

(3) VCP hexamer and NPLOC4:UFD1 bind K48polyubiquitin of LTN1:NEMF:60S ribosome subunit:peptidyl-tRNA with K48polyUb-nascent peptide
A hexamer of VCP subunits plus a heterodimer comprising UFDL1 (UFD1) and NPLOC4 bind polyubiquitin that contains lysine-48 linkages (K48polyUb) conjugated to the nascent peptide emerging from the exit tunnel of the 60S ribosomal subunit (inferred from CDC48, the yeast orthologue of VCP, in Brandman et al. 2012, Defenouillère et al. 2013, Verma et al. 2013). In yeast, the NPL4:UFD1 heterodimer (homolog of NPLOC4:UFD1L) acts as an adapter to establish the selectivity of CDC48 binding to K48 polyubiquitin (Tsuchiya et al. 2017, Sato et al. 2019, Williams et al. 2023).
Inputs: LTN1:TCF25:NEMF:60S ribosomal subunit:peptidyl-tRNA with K48polyUb-nascent peptide-Ala + NPLOC4:UFD1 + VCP hexamer
Outputs: VCP hexamer:UFD1:NPLOC4:LTN1:NEMF:TCF25:60S ribosome subunit:peptidyl-tRNA with K48polyUb-nascent peptide-Ala
Takes place in: cytosol
Where:
  NPLOC4:UFD1 = complex of NPLOC4, UFD1
  VCP hexamer = complex of 6 VCP
  VCP hexamer:UFD1:NPLOC4:LTN1:NEMF:TCF25:60S ribosome subunit:peptidyl-tRNA with K48polyUb-nascent peptide-Ala = complex of VCP hexamer, NPLOC4, 60S ribosomal complex, peptidyl-tRNA with K48polyUb-nascent peptide-Alanine, UFD1, LTN1, NEMF, TCF25
PMID: 31836717, 23178123, 28525741, 36736315, 23479637, 23358411
Followed by: step 4

(4) ANKZF1 cleaves the peptidyl-tRNA in VCP hexamer:LTN1:NEMF:60S ribosome subunit:peptidyl-tRNA with K48polyUb-nascent peptide
ANKZF1 cleaves the C-terminal 3 nucleotides, CCA, of the tRNA in the peptidyl-tRNA bound to the 60S ribosomal subunit, yielding a free tRNA and the nascent peptide covalently bound to the CCA sequence (Verma et al. 2018, Yip et al. 2019, and inferred from the yeast homolog, VMS1, in Verma et al. 2018, Yip et al. 2019). In yeast, Arb1 (mammalian ABCF2) occupies the E-site of the collided ribosome, extending a domain towards the peptidyl-tRNA that may help position it for release by Vms1/ANKZF1 (Su et al. 2019). ANKZF1 interacts strongly with VCP (Hänzelmann and Schindelin 2011).
Inputs: VCP hexamer:UFD1:NPLOC4:LTN1:NEMF:TCF25:60S ribosome subunit:peptidyl-tRNA with K48polyUb-nascent peptide-Ala
Outputs: VCP hexamer:UFD1:NPLOC4:LTN1:NEMF:TCF25:60S ribosome subunit:K48polyUb-nascent peptide-Ala + transfer RNA
Takes place in: cytosol
Catalyst: ANKZF1, RNA endonuclease activity
Where:
  VCP hexamer:UFD1:NPLOC4:LTN1:NEMF:TCF25:60S ribosome subunit:K48polyUb-nascent peptide-Ala = complex of VCP hexamer, NPLOC4, 60S ribosomal complex, UFD1, LTN1, K48polyUb-nascent peptide-Alanine, NEMF, TCF25
  K48polyUb-nascent peptide-Alanine = complex of nascent peptide-Alanine, K48-polyubiquitin
PMID: 21914798, 29632312, 30244831, 31011209, 31189955
Followed by: step 5

(5) VCP hexamer extracts K48 polyubiquitinated alanine-tailed nascent peptide from VCP hexamer:UFD1:NPLOC4:LTN1:NEMF:TCF25:60S ribosome subunit:K48polyUb-nascent peptide
VCP and UFD1L:NPLOC4 bind the ubiquitinated nascent peptide and extract it from the 60S ribosomal subunit (inferred from yeast homologs in Defenouillère et al. 2013, Verma et al. 2013, reviewed in Meyer and van den Boom 2023). The UFD1L:NPLOC4 heterodimer (UFD1:NPL4 in yeast) acts as an adapter that binds K48-linked polyubiquitin, unfolds one ubiquitin moiety, and inserts it into the pore of the VCP hexamer to initiate degradation of the substrate protein (inferred from yeast homologs in Williams et al. 2023, reviewed in Meyer and van den Boom 2023).
Six subunits of VCP surround the substrate protein, which is located in the central pore of the hexamer. Hydrolysis of ATP by a VCP subunit causes it to disengage from the hexamer. Release of ADP and binding of ATP causes the subunit to rebind the hexamer more proximally to the 60S ribosomal subunit (reviewed in Meyer and van den Boom 2023). The result is a ratcheting effect that withdraws the nascent peptide from the 60S subunit. The extracted nascent peptide remains bound to the ribosome-associated quality control complex (RQC complex, LTN1:NEMF:TCF25:VCP hexamer) which dissociates from the 60S ribosomal subunit and escorts the nascent peptide to the proteasome (inferred from yeast homologs in Defenouillère et al. 2017).
Inputs: VCP hexamer:UFD1:NPLOC4:LTN1:NEMF:TCF25:60S ribosome subunit:K48polyUb-nascent peptide-Ala
Outputs: NPLOC4:UFD1 + 60S ribosomal complex + LTN1:NEMF:TCF25:VCP hexamer:K48polyUb-nascent peptide-Ala
Takes place in: cytosol
Catalyst: VCP hexamer:UFD1:NPLOC4:LTN1:NEMF:TCF25:60S ribosome subunit:K48polyUb-nascent peptide-Ala, ATP hydrolysis activity (active unit: VCP hexamer) (EC 3.6.1.3)
Where:
  LTN1:NEMF:TCF25:VCP hexamer:K48polyUb-nascent peptide-Ala = complex of VCP hexamer, LTN1, K48polyUb-nascent peptide-Alanine, NEMF, TCF25
PMID: 36825201, 36736315, 23479637, 23358411, 28298488
Followed by: step 6

(6) The proteasome degrades the alanine-tailed K48-polyUb nascent peptide bound to LTN1:NEMF:TCF25:VCP hexamer
VCP unfolds proteins to provide unstructured regions that can enter the proteasome (inferred from the yeast homolog CDC48 in Olszewski et al. 2019). The light ribosome-associated quality control complex (light RQC complex, LTN1:NEMF:TCF25:VCP hexamer, which is homologous to RKR1(LTN1):RQC2:RQC1:CDC48 hexamer in yeast) associates with both the ubiquitinated nascent peptide and the proteasome (inferred from yeast homologs in Defenouillère et al. 2017), thus the light RQC complex appears to guide the ubiquitinated nascent peptide to the proteasome for degradation. The K48-polyubiquitinated nascent peptide is then proteolytically degraded by the 26S proteasome. During the process the PSMD2, ADRM1, and PSMD4 subunits of the 26S proteasome complex bind K48-linked polyubiquitin conjugated to the substrate protein (reviewed in Bard et al. 2018). The PSMD14 subunit of the 26S proteasome deubiquitinates the substrate protein, and the ATP-driven motor activity of the 26S proteasome feeds the substrate protein into the central pore of the proteasome, where the substrate protein is degraded (reviewed in Bard et al. 2018).
Inputs: LTN1:NEMF:TCF25:VCP hexamer:K48polyUb-nascent peptide-Ala
Outputs: VCP hexamer + LTN1 + NEMF + TCF25 + 3 ubiquitin
Takes place in: cytosol
Catalyst: 26S proteasome, endopeptidase activity
Where:
  26S proteasome = complex of 20S CP, 19S regulatory particle
  20S CP = complex of 2 20S CP inner ring, 2 20S CP outer ring
  20S CP inner ring = complex of PSMB3, PSMB7, PSMB5, PSMB6, PSMB4, PSMB2, PSMB1
  20S CP outer ring = complex of PSMA6, PSMA3, PSMA7, PSMA1, PSMA5, PSMA2, PSMA4
  19S regulatory particle = complex of 19S RP lid, 19S RP base
  19S RP lid = complex of PSMD8, LP2
  LP2 = complex of 19S RP Lid Module 1, 19S RP LP3
  19S RP Lid Module 1 = complex of PSMD11, RPN8:RPN5:RPN9:RPN11
  RPN8:RPN5:RPN9:RPN11 = complex of PSMD14, PSMD7, PSMD12, PSMD13
  19S RP LP3 = complex of PSMD6, PSMD3, SEM1
  19S RP base = complex of ADRM1, PSMD1, RPT5:RPT4, PSMC2:PSMC1:PSMD2, RPT3:RPT6
  RPT5:RPT4 = complex of PSMC6, PSMC3
  PSMC2:PSMC1:PSMD2 = complex of RPT1:RPT2, PSMD2
  RPT1:RPT2 = complex of PSMC1, PSMC2
  RPT3:RPT6 = complex of PSMC5, PSMC4
PMID: 29652515

(7) NEMF binds 60S ribosomal subunit:peptidyl-tRNA with nascent peptide
NEMF (the homolog of yeast RQC2) binds isolated 60S ribosomal subunits containing peptidyl-tRNAs and recruits Listerin (LTN1), a ubiquitin E3 ligase (Shao et al. 2015). NEMF contacts both the 60S ribosomal subunit and the peptidyl-tRNA in the P site of the 60S subunit. The N-terminal region of LTN1 contacts NEMF while the C-terminal region contacts the 60S ribosomal subunit near the exit tunnel (Shao et al. 2015).
Inputs: 60S ribosomal subunit:peptidyl-tRNA with nascent peptide + NEMF
Outputs: NEMF:60S ribosomal subunit:peptidyl-tRNA with nascent peptide
Takes place in: cytosol
Where:
  60S ribosomal subunit:peptidyl-tRNA with nascent peptide = complex of peptidyl-tRNA with elongated peptide, 60S ribosomal complex
  NEMF:60S ribosomal subunit:peptidyl-tRNA with nascent peptide = complex of peptidyl-tRNA with elongated peptide, 60S ribosomal complex, NEMF
PMID: 25578875
Follows, from another pathway: RQT complex:K63polyUb-80S ribosome dissociates yielding K63polyUb-40S subunit and 60S subunit:peptidyl-tRNA with nascent peptide (in ZNF598 and the Ribosome-associated Quality Trigger (RQT) complex dissociate a ribosome stalled on a no-go mRNA)

(8) NEMF polymerizes alanine residues onto the C-terminus of the nascent peptide ("CAT tailing")
NEMF transfers alanine residues from aminoacyl tRNAs to the C-terminus of the nascent peptide, a process termed Carboxy-terminal Alanine and Threonine tailing (CAT-tailing) (Udagawa et al. 2021, Thrun et al. 2021, inferred from the yeast homolog RQC2 in Shen et al. 2015, Kostova et al. 2017, Osuna et al. 2017). In yeast, RQC2 polymerizes a mix of alanine and threonine residues (Shen et al. 2015, Kostova et al. 2017, Osuna et al. 2017). Structures of CAT-tailing intermediates in yeast indicate that RQC2 positions an aminoacyl-tRNA in the A site of the 60S subunit and eIF5A enables peptidyl transfer (Shen et al. 2015, Tesina et al. 2023). The alanine C-terminal tails are believed to push the nascent peptide through the exit tunnel to expose lysine residues for ubiquitination by LTN1, however the alanine tails can also cause aggregation of nascent peptides (inferred from yeast homologs in Yonashiro et al. 2016). In yeast, CAT-tailing does not appear to be required for subsequent ubiquitination by LTN1 (Shen et al. 2015), but does increase the efficiency of ubiquitination in vitro (Osuna et al. 2017). Mutations that affect NEMF activity cause motor neurodegeneration in mice (Martin et al. 2020).
Inputs: Ala-tRNA(Ala) + NEMF:60S ribosomal subunit:peptidyl-tRNA with nascent peptide
Outputs: NEMF:60S ribosomal subunit:peptidyl-tRNA with nascent peptide-Ala + transfer RNA
Takes place in: cytosol
PMID: 26943317, 25554787, 33909987, 28751611, 28718767, 36804914, 32934225, 33406423
Followed by: step 11, step 9

(9) RCHY1 binds alanine-tailed nascent peptide and Ub:UBE2D2
RCHY1 (also called PIRH2) binds C-terminal alanine residues that have been polymerized ("CAT-tailed") by NEMF onto a nascent peptide from a 60S ribosomal subunit that has been dissociated from a stalled 80S ribosome (Thrun et al. 2021, Patil et al. 2023, Wang et al. 2023). The mechanism by which the alanine-tailed nascent peptide is cleaved from the peptidyl tRNA and extracted from the 60S subunit is not characterized. The N-terminal region and the RING domain of RCHY1 form a groove that associates with the poly-alanine tail (Wang et al. 2023).
Inputs: RCHY1 + Ub:UBE2D2 + NEMF:60S ribosomal subunit:peptidyl-tRNA with nascent peptide-Ala
Outputs: RCHY1:Ub:UBE2D2:nascent peptide-Ala
Takes place in: cytosol
Where:
  Ub:UBE2D2 = complex of Ub-C85-UBE2D2, ubiquitin
  Ub-C85-UBE2D2: with S-(glycyl)-L-cysteine (Cys-Gly) at 85
  RCHY1:Ub:UBE2D2:nascent peptide-Ala = complex of RCHY1, nascent peptide-Alanine, Ub:UBE2D2
PMID: 37676773, 37120596, 33909987
Followed by: step 10

(10) RCHY1 K48 polyubiquitinates alanine-tailed nascent peptide
RCHY1 (also called PIRH2) polymerizes ubiquitin moieties with K48 linkages onto exposed lysine residues of an alanine-tailed nascent peptide that has been extracted from a 60S ribosomal subunit (Thrun et al. 2021). RCHY1 is able to use ubiquitin:UBE2D2 as the ubiquitin donor in vitro (Thrun et al. 2021). The K48-polyubiquitin targets the nascent peptide for degradation by the 26S proteasome (Thrun et al. 2021).
Inputs: RCHY1:Ub:UBE2D2:nascent peptide-Ala + 2 Ub:UBE2D2
Outputs: RCHY1 + K48polyUb-nascent peptide-Alanine + 3 UBE2D2
Takes place in: cytosol
Catalyst: RCHY1:Ub:UBE2D2:nascent peptide-Ala, ubiquitin protein ligase activity (active unit: RCHY1) (EC 2.3.2.-)
PMID: 33909987
Followed by: step 13

(11) NEDD8-K699-CUL2:ELOB:ELOC:RBX1:KLHDC10 binds alanine-tailed nascent peptide
The CRL2-KLHDC10 ubiquitin E3 ligase complex (NEDD8-K699-CUL2:ELOB:ELOC:RBX1:KLHDC10) binds C-terminal alanine residues that have been polymerized ("CAT-tailed") by NEMF onto a nascent peptide from a 60S ribosomal subunit that has been dissociated from a stalled 80S ribosome (Thrun et al. 2021, Patil et al. 2023). Substrates of the CRL2-KLHDC10 complex also include C-termini containing alanine-glycine, tryptophan-glycine, and proline glycine (Koren et al. 2018). The mechanism by which the nascent peptide is cleaved from the peptidyl-tRNA and extracted from the 60S ribosomal subunit is uncharacterized.
Inputs: CRL-KLHDC10 + NEMF:60S ribosomal subunit:peptidyl-tRNA with nascent peptide-Ala
Outputs: NEDD8-K699-CUL2:ELOB:ELOC:RBX1:KLHDC10:nascent peptide-Alanine
Takes place in: cytosol
Where:
  CRL-KLHDC10 = complex of RBX1, KLHDC10, ELOC, G76-NEDD8-K689-CUL2, ELOB
  G76-NEDD8-K689-CUL2: with neddylated lysine at 689
  NEDD8-K699-CUL2:ELOB:ELOC:RBX1:KLHDC10:nascent peptide-Alanine = complex of nascent peptide-Alanine, CRL-KLHDC10
PMID: 37676773, 29779948, 33909987
Followed by: step 12

(12) NEDD8-K699-CUL2:ELOB:ELOC:RBX1:KLHDC10 K48 polyubiquitinates alanine-tailed nascent peptide
The CRL-KLHDC10 E3 ubiquitin ligase complex (NEDD8-K699-CUL2:ELOB:ELOC:RBX1:KLHDC10) polymerizes ubiquitin monomers with K48 linkages onto exposed lysine residues of an alanine-tailed nascent peptide that has been extracted from a 60S ribosomal subunit (Thrun et al. 2021). The K48-polyubiquitin targets the nascent peptide for degradation by the 26S proteasome (Thrun et al. 2021).
Inputs: NEDD8-K699-CUL2:ELOB:ELOC:RBX1:KLHDC10:nascent peptide-Alanine + 3 Ub:UBE2D2
Outputs: K48polyUb-nascent peptide-Alanine + CRL-KLHDC10 + 3 UBE2D2
Takes place in: cytosol
Catalyst: NEDD8-K699-CUL2:ELOB:ELOC:RBX1:KLHDC10:nascent peptide-Alanine, ubiquitin-protein transferase activity (active unit: G76-NEDD8-K689-CUL2) (EC 6.3.2.19)
PMID: 33909987
Followed by: step 13

(13) The proteasome degrades the K48-polyubiquitinated alanine-tailed nascent peptide
The K48-polyubiquitinated nascent peptide is proteolytically degraded by the 26S proteasome (Thrun et al. 2021). During the process the PSMD2, ADRM1, and PSMD4 subunits of the 26S proteasome complex bind K48-linked polyubiquitin conjugated to the substrate protein (reviewed in Bard et al. 2018). The PSMD14 subunit of the 26S proteasome deubiquitnates the substrate protein, and the ATP-driven motor activity of the 26S proteasome feeds the substrate protein into the central pore of the proteasome, where the substrate protein is degraded (reviewed in Bard et al. 2018).
Inputs: K48polyUb-nascent peptide-Alanine
Outputs: 3 ubiquitin
Takes place in: cytosol
Catalyst: 26S proteasome, endopeptidase activity
PMID: 33909987, 29652515

Participating genes (106): ADRM1, ANKZF1, CUL2, ELOB, ELOC, J01866, KLHDC10, LTN1, M11167, NEMF, NPLOC4, PSMA1, PSMA2, PSMA3, PSMA4, PSMA5, PSMA6, PSMA7, PSMB1, PSMB2, PSMB3, PSMB4, PSMB5, PSMB6, PSMB7, PSMC1, PSMC2, PSMC3, PSMC4, PSMC5, PSMC6, PSMD1, PSMD11, PSMD12, PSMD13, PSMD14, PSMD2, PSMD3, PSMD6, PSMD7, PSMD8, RBX1, RCHY1, RPL10, RPL10A, RPL10L, RPL11, RPL12, RPL13, RPL13A, RPL14, RPL15, RPL17, RPL18, RPL18A, RPL19, RPL21, RPL22, RPL22L1, RPL23, RPL23A, RPL24, RPL26, RPL26L1, RPL27, RPL27A, RPL28, RPL29, RPL3, RPL30, RPL31, RPL32, RPL34, RPL35, RPL35A, RPL36, RPL36A, RPL36AL, RPL37, RPL37A, RPL38, RPL39, RPL39L, RPL3L, RPL4, RPL41, RPL5, RPL6, RPL7, RPL7A, RPL8, RPL9, RPLP0, RPLP1, RPLP2, RPS27A, SEM1, TCF25, UBA52, UBB, UBC, UBE2D1, UBE2D2, UFD1, V00589, VCP